ScrR regulon
Streptococcus gordonii str. Challis substr. CH1, RegPrecise 3

Biological process: Sucrose utilization
Effector: Sucrose-6-phosphate
Regulator family: LacI
Regulator locus tag: SGO_1859
Regulog: ScrR - Streptococcaceae
Regulator type: Transcription factor
Regulation mode: repressor
Size: 3 genes in 2 operons
Method: comparative genomics reconstruction; positions are relative to the first gene's start codon

Regulated operons:
Operon scrA
  Site: TCTGCAAAACGCTTGACATA at -108 (score 6.2)
  scrA (SGO_1857): Sucrose-specific PTS system, EIIABC component (EC 2.7.1.69)
Operon scrB-scrR
  Site: TATGTCAAGCGTTTTGCAGA at -111 (score 6.2)
  scrB (SGO_1858): Sucrose-6-phosphate hydrolase (EC 3.2.1.26)
  scrR (SGO_1859): Sucrose utilization regulator ScrR, LacI family
